The Symetrical 8 + 8 TMS Protein (S88P) Family (TC 9.B.441)

Transporter Classification Database family. Class 9: Incompletely Characterized Transport Systems; subclass 9.B: Putative transport proteins.

The Symetrical 8 + 8 TMS Protein (S88P) Family

This S88P family consists of proteins of about 700 aas and 16 TMSs in a symmetrical arrangement of 8 + 8 TMSs, or more precisely, 2 + 6 + 2 + 6 TMSs, where the corresponding TMSs in the two halves of the protein are of similar sizes.